MNXR106203: Resistance-Nodulation-Cell Division (RND)

Reaction: hydrogencarbonate (MNXM1094693) [side 1] + 2,4-dinitrophenyl-S-glutathione (MNXM1101886) [side 1] + prostaglandin I2 (MNXM1197) [side 2] = hydrogencarbonate (MNXM1094693) [side 2] + 2,4-dinitrophenyl-S-glutathione (MNXM1101886) [side 2] + prostaglandin I2 (MNXM1197) [side 1]
Mass and charge balanced. Transport between compartments.
Compounds:
- hydrogencarbonate (MNXM1094693; chebi:17544), CHO3, charge -1, SMILES [H]OC(=O)[O-]
- 2,4-dinitrophenyl-S-glutathione (MNXM1101886; chebi:133977), C16H18N5O10S, charge -1, SMILES [NH3+][C@@H](CCC(=O)N[C@@H](CSC1=C([N+](=O)[O-])C=C([N+](=O)[O-])C=C1)C(=O)NCC(=O)[O-])C(=O)[O-]
- prostaglandin I2 (MNXM1197; chebi:57403), C20H31O5, charge -1, SMILES CCCCC[C@H](O)/C=C/[C@@H]1[C@H]2C/C(=C/CCCC(=O)[O-])O[C@H]2C[C@H]1O
EC numbers: 2.A.60.1.5

The same reaction in each source database:
- BiGG r2306 (Resistance-Nodulation-Cell Division (RND)): Bicarbonate [extracellular] + Prostaglandin I2 [cytosol] + S-glutathionyl-2-4-dinitrobenzene [extracellular] = Bicarbonate [cytosol] + Prostaglandin I2 [extracellular] + S-glutathionyl-2-4-dinitrobenzene [cytosol]
